Drug group: CYP4A11 substrate
KEGG drug group DG02978

## Class
- Metabolizing enzyme substrate

## Members
- D10476  Lusutrombopag (JAN/USAN/INN)  <JP/US>
- D09978  Tofogliflozin (USAN); Tofogliflozin hydrate (JAN)  <JP>
